MNXR116714: reaction in the MetaNetX namespace

Reaction: hydroxyphenyl-thiazolinyl-[PchE non-ribosomal peptide synthase] (MNXM11165) + H2O (WATER) = salicyl-L-cysteinyl-[PchE non-ribosomal peptide synthas] (MNXM744042)
Mass and charge balanced.

The same reaction in each source database:
- MetaCyc RXN-11118: salicyl-L-cysteinyl-[PchE non-ribosomal peptide synthas] => hydroxyphenyl-thiazolinyl-[PchE non-ribosomal peptide synthase] + H2O
- ModelSEED rxn47725: Salicyl-L-cysteinyl-PchE = H2O + CPD-12088
